L-Arginine_biomass (cpd29800) in ModelSEED biochemistry

Formed in:
- L-Arginyl-tRNA <=> tRNA(Arg) + L-Arginine_biomass (rxn31125)
- L-Arginine <=> L-Arginine_biomass (rxn34286)